Regulon: SufR regulon
Organism: Cyanothece sp. PCC 8801
Source: RegPrecise 3
Regulator type: Transcription factor
Regulation mode: repressor
Size: 6 genes in 3 operons
Method: comparative genomics reconstruction; positions are relative to the first gene's start codon
Biological process: Iron-sulfur cluster biogenesis
Effector: Iron-sulfur cluster redox state
Regulator family: [Other]
Regulator locus tag: PCC8801_0414
Regulog: SufR - Cyanobacteria

Regulated operons:
Operon sufR
  Sites: TTAAACAACATTTTTGTTGCTCAA at -200 (score 5.7); AATAACAACCCCATTGTTGTCAAA at -160 (score 5.6)
  sufR (PCC8801_0414): Iron-sulfur cluster biogenesis regulator SufR in Cyanobacteria
Operon nifJ
  Site: AAAAACAACCATGAAGTTGTCTTA at -134 (score 5.5)
  nifJ (PCC8801_3918): Pyruvate oxidoreductase
Operon sufB-sufC-sufD-sufS
  Sites: TTTGACAACAATGGGGTTGTTATT at -188 (score 4.8); TTGAGCAACAAAAATGTTGTTTAA at -148 (score 5.9)
  sufB (PCC8801_0415): Iron-sulfur assembly protein
  sufC (PCC8801_0416): Iron-sulfur assembly ATPase
  sufD (PCC8801_0417): Iron-sulfur assembly protein
  sufS (PCC8801_0418): Cysteine desulfurase (EC 2.8.1.7)
